amitraz
Apis cerana, Comparative Toxicogenomics Database, MeSH C014983

Effects on cell and tissue processes:
- amitraz affects host-mediated regulation of intestinal microbiota composition, in Intestines (PMID 30954834)
